# Uncharacterized protein YjbB (yjbB, b4020, UniProt P0AF43)

Organism: Escherichia coli K-12 MG1655
General function: phosphate ion transmembrane transport

## Gene Ontology
Function: inorganic phosphate transmembrane transporter activity; integral component of plasma membrane; phosphate ion transmembrane transport; sodium-dependent phosphate transmembrane transporter activity